tyrosine degradation I

Organism: Homo sapiens
Source: HumanCyc (Pathway Commons 12) TYRFUMCAT-PWY

This pathway of L-tyrosine degradation is shared by L-Phenylalanine degradation after its initial hydroxylation to L-tyrosine. The pathway ends in intermediates of central metabolism, as indicated by the pathway links. Deficiencies of enzymes in this pathway have been associated with several human genetic disorders (as indicated in the comments for the individual enzymes in this pathway). Homogentisate is a central intermediate. In addition to being further catabolized, it can also be a biosynthetic precursor for melanins.

Steps in order:

Step 1: 2-oxoglutarate + L-tyrosine → L-glutamate + 4-hydroxyphenylpyruvate
Reaction: 2-oxoglutarate + tyr => glt + 4-hydroxyphenylpyruvate
Takes place in: cytosol
Catalyst: TAT | TAT with cofactor pyridoxal-P (EC 2.6.1.5)
Where:
  TAT (as a complex) = complex of 2 TAT
References, PMID: 7999802, 6128088
Leads to: step 2

Step 2: 4-hydroxyphenylpyruvate + oxygen → CO2 + homogentisate
The enzymatic conversion of p-hydroxyphenylpyruvate to homogentisate is unique, and involves decarboxylation, aromatic hydroxylation, and migration of substituents in one catalytic cycle. Inhibitors of the human enzyme can be used to treat hereditary tyrosinemia type I, caused by a deficiency of fumarylacetoacetase, the final enzyme of this pathway (reviewed in (PMID 15581571), in (PMID 14730970, 15157070)) . Enzyme activity was assayed by measuring 14CO2 formation from 4-hydroxyphenyl[1-14C]pyruvate. Maximal activity was observed at pH 4.5 and 7.8 (PMID 3037254). A deficiency of the enzyme causes hereditary tyrosinemia type III (in (PMID 9325050).
Reaction: O2 + 4-hydroxyphenylpyruvate => homogentisate + CO2
Takes place in: cytosol
Catalyst: 4-hydroxyphenylpyruvate dioxygenase with cofactor L-ascorbate, Fe2+ (EC 1.13.11.27)
Where:
  4-hydroxyphenylpyruvate dioxygenase = complex of 2 4-hydroxyphenylpyruvate dioxygenase subunit (HPD)
References, PMID: 3037254
Leads to: step 3

Step 3: homogentisate + oxygen → 4-maleyl-acetoacetate + H+
A deficiency of this enzyme results in the disorder alkaptonuria, inherited as a mendelian recessive trait (PMID 9244427). Homogentisate 1,2-dioxygenase catalyzes the Fe(II)-dependent cleavage of the homogentisate aromatic ring between C-1 and C-2 to yield maleylacetoacetate. Recombinant enzyme expressed in Escherichia coli was purified under anaerobic conditions and yielded a preparation of high specific activity. Inactivation of the enzyme with 1,10-phenanthroline in the absence of oxygen led to precipitation of the apoprotein (PMID 15479158).
Reaction: O2 + homogentisate => 4-maleyl-acetoacetate + H+
Takes place in: cytosol
Catalyst: Homogentisate 1,2-dioxygenase (HGD) | homogentisate 1,2-dioxygenase with cofactor Fe2+ (EC 1.13.11.5)
Where:
  homogentisate 1,2-dioxygenase = complex of 6 Homogentisate 1,2-dioxygenase (HGD)
References, PMID: 14678794, 15479158
Leads to: step 4

Step 4: 4-maleyl-acetoacetate → 4-fumaryl-acetoacetate
This enzyme also has glutathione transferase activity. In the tyrosine degradation pathway, it catalyzes the glutathione-dependent isomerization of maleylacetoacetate to fumarylacetoacetate. The enzyme can also catalyze oxygenation, dehalogenation, and peroxidation reactions (in (PMID 11327815)). Kinetic constants for recombinant maleylacetoacetate isomerase expressed in Escherichia coli were determined using maleylacetone as a surrogate substrate for maleylacetoacetate (PMID 12852784).
Reaction: 4-maleyl-acetoacetate => 4-fumaryl-acetoacetate
Takes place in: cytosol
Catalyst: MAAI (GSTZ1) [cytoplasm] | MAAI with cofactor glutathione (EC 5.2.1.2)
Where:
  MAAI = complex of 2 MAAI (GSTZ1)
References, PMID: 9396740, 12852784
Leads to: step 5

Step 5: 4-fumaryl-acetoacetate + H2O → fumarate + acetoacetate + H+
This enzyme catalyzes the hydrolysis of a C-C bond in fumarylacetoacetate to produce fumarate and acetoacetate. Mutations in the gene encoding this enzyme that result in a deficiency of its activity cause hereditary tyrosinemia type I (in (PMID 2195095)). This disease is associated with the accumulation of toxic metabolites such as succinylacetone and succinylacetoacetate which may cause liver and kidney damage (PMID 270706). Cloning of the cDNA for this enzyme and transient expression in mammalian CV-1 cells resulted in the production of active enzyme (PMID 1998338).
Reaction: 4-fumaryl-acetoacetate + H2O => H+ + fumarate + acetoacetate
Takes place in: cytosol
Catalyst: FAA | FAA (FAH) (EC 3.7.1.2)
Where:
  FAA = complex of 2 FAA (FAH)
References, PMID: 1998338, 2195095

Members (5): FAH, GSTZ1, HGD, HPD, TAT